An enzyme

Reaction:
  deacetoxyvindoline + 2-oxoglutarate + O2 = deacetylvindoline + succinate + CO2

Reactions in KEGG:
  Desacetoxyvindoline + 2-Oxoglutarate + Oxygen <=> Deacetylvindoline + Succinate + CO2 (R05857)

Substrates:
  deacetoxyvindoline; 2-oxoglutarate; O2

Products:
  deacetylvindoline; succinate; CO2

Pathways:
  Indole alkaloid biosynthesis (map00901)
  Metabolic pathways (map01100)
  Biosynthesis of secondary metabolites (map01110)

The enzyme described above: deacetoxyvindoline 4-hydroxylase
EC 1.14.11.20
Class: Oxidoreductases > Acting on paired donors, with incorporation or reduction of molecular oxygen > With 2-oxoglutarate as one donor, and incorporation of one atom of oxygen into each donor
Systematic name: deacetoxyvindoline,2-oxoglutarate:oxygen oxidoreductase (4beta-hydroxylating)
Also called: desacetoxyvindoline 4-hydroxylase; desacetyoxyvindoline-17-hydroxylase; D17H; desacetoxyvindoline,2-oxoglutarate:oxygen oxidoreductase (4beta-hydroxylating)

Comment:
  Requires Fe2+ and ascorbate. Also acts on 3-hydroxy-16-methoxy-2,3-dihydrotabersonine and to a lesser extent on 16-methoxy-2,3-dihydrotabersonine.

Orthologs:
  deacetoxyvindoline 4-hydroxylase (D4H, K12697)

History:
  EC 1.14.11.20 created 2002, modified 2005

References:
  De Carolis E et al. Isolation and Characterization of a 2-Oxoglutarate Dependent Dioxygenase Involved in the Second-to-Last Step in Vindoline Biosynthesis. Plant Physiol 94:1323-1329 (1990) PMID:16667836
  De Carolis E and De Luca V. Purification, characterization, and kinetic analysis of a 2-oxoglutarate-dependent dioxygenase involved in vindoline biosynthesis from Catharanthus roseus. J Biol Chem 268:5504-11 (1993) PMID:8449913
  Vazquez-Flota FA and De Luca V. Developmental and light regulation of desacetoxyvindoline 4-hydroxylase in catharanthus roseus (L.) G. Don. . Evidence Of a multilevel regulatory mechanism Plant Physiol 117:1351-61 (1998) PMID:9701591
